SynGO synapse annotation of Gabbr2
GO-CAM causal activity model. Organism: Rattus norvegicus.
Rationale: Using preembedding immunohistochemical methods combined with quantitative analysis of GABAB receptor subunit immunoreactivity, this study provides a detailed description of the cellular and subcellular localization of GABAB1a/b and GABAB2 in the rat hippocampus: 1) GABAB1a/b and GABAB2 are colocalized and likely to form heterodimerized functional GABAB receptors in hippocampal neurons. 2) Both subunits were observed on presynaptic and, more abundantly, on postsynaptic elements 3) Presynaptic GABAB receptor subunits are found to be localized to GABAergic and putative glutamatergic axon terminals. The subunits are detected at the extrasynaptic membrane but also at the presynaptic membrane specialization. 4) The majority of postsynaptic subunits were localized to the extrasynaptic membrane of dendritic spines and shafts of principal cells and interneurons. 10/11/2017 Pim - Based on the known transmembrane topology of the protein, the "integral component of ... membrane" term was chosen.. Experimental description: M&M: Twenty-three adult male Wistar rats were used in the present study.
Gene products: Gabbr2

Annotated activities:
1. activity of Gabbr2 [PMID 14657159]
   occurs in: postsynaptic membrane (part of glutamatergic synapse (part of hippocampal formation)) [PMID 14657159]

2. activity of Gabbr2 [PMID 14657159]
   occurs in: postsynaptic membrane (part of GABA-ergic synapse (part of hippocampal formation)) [PMID 14657159]